2-methoxy-6-all trans-decaprenyl-2-methoxy-1,4-benzoquinol (cpd25884) in ModelSEED biochemistry

formula C57H88O3, charge 0, mass 820.0; SMILES COc1cc(O)cc(C/C=C(\C)CC/C=C(\C)CC/C=C(\C)CC/C=C(\C)CC/C=C(\C)CC/C=C(\C)CC/C=C(\C)CC/C=C(\C)CC/C=C(\C)CCC=C(C)C)c1O; InChIKey LIOKNOIJMJKVCG-RDSVHMIISA-N

Synonyms: 2-[(2E,6E,10E,14E,18E,22E,26E,30E,34E)-3,7,11,15,19,23,27,31,35,39-decamethyltetraconta-2,6,10,14,18,22,26,30,34,38-decaen-1-yl]-6-methoxybenzene-1,4-diol; 2-decaprenyl-6-methoxy-1,4-benzoquinol; 2-methoxy-6-all-trans-decaprenyl-1,4-benzoquinol; 2-methoxy-6-decaprenyl-2-methoxy-1,4-benzoquinol; 2-methoxy-6-decaprenylhydroquinone; 6-all-trans-decaprenyl-2-methoxy-1,4-benzoquinol; 6-decaprenyl-2-methoxy-1,4-benzoquinol; 6-decaprenyl-2-methoxyhydroquinone

MetaCyc CPD-9869; ChEBI 64180

Formed in:
- NADPH + O2 + H+ + 2-methoxy-6-(all-trans-decaprenyl)phenol => H2O + NADP + 2-methoxy-6-all trans-decaprenyl-2-methoxy-1,4-benzoquinol (rxn25463, EC 1.14.13.-)
- NADPH + H+ + 2-decaprenyl-6-methoxy-1,4-benzoquinone => NADP + 2-methoxy-6-all trans-decaprenyl-2-methoxy-1,4-benzoquinol (rxn36788, EC 1.6.5.2)
- NADH + H+ + 2-decaprenyl-6-methoxy-1,4-benzoquinone => NAD + 2-methoxy-6-all trans-decaprenyl-2-methoxy-1,4-benzoquinol (rxn36789, EC 1.6.5.2)
Consumed in:
- S-Adenosyl-L-methionine + 2-methoxy-6-all trans-decaprenyl-2-methoxy-1,4-benzoquinol <=> S-Adenosyl-homocysteine + H+ + 6-methoxy-3-methyl-2-all-trans-decaprenyl-1,4-benzoquinol (rxn22110, EC 2.1.1.201)